A lipid-related gene of Macaca mulatta (LIPID MAPS Proteome Database).

The entry described above is PLD2, phospholipase D2 (Macaca mulatta).